EC 3.5.1.113: 2'''-acetyl-6'''-hydroxyneomycin C deacetylase

Class: Hydrolases (EC 3.-.-.-) > Acting on carbon-nitrogen bonds, other than peptide bonds (EC 3.5.-.-) > In linear amides (EC 3.5.1.-)
Reaction catalysed:
- 2'''-acetyl-6'''-hydroxyneomycin C + H2O = 6'''-deamino-6'''-hydroxyneomycin C + acetate
Rhea reactions: 2'''-acetyl-6'''-hydroxyneomycin C + H2O = 6'''-deamino-6'''-hydroxyneomycin C + acetate (RHEA:34051)
Comments:
- Involved in the biosynthetic pathway of aminoglycoside antibiotics of the neomycin family.
- The enzyme from the bacterium Streptomyces fradiae also catalyzes EC 3.5.1.112.
Cofactors recorded on its proteins: Zn(2+) (1)
Pathways recorded on its proteins:
- Antibiotic biosynthesis; neomycin biosynthesis (1)

Swiss-Prot proteins (1 in 1 organisms):
- Streptomyces fradiae (Streptomyces roseoflavus): neoL (Q53U10)
